Rpn1: innate immunity interactions
Curated in InnateDB. Organism: Mus musculus.

Eed interacts with Rpn1 (physical association). coimmunoprecipitation, stem cell, embryo, PMID 24457600; affinity chromatography technology, PMID 24457600
Rpn1 interacts with Tal1 (physical association; Rpn1 dna). chromatin immunoprecipitation assay, hematopoietic progenitor cell, hematopoietic cell line, PMID 19346495